ADGRE1 (egf-like module containing, mucin-like, hormone receptor-like 1)
Signalling relations curated in SPIKE. Organism: Homo sapiens.

- Member of: Adhesion GPCRs (family)